FSD1 (fibronectin type III and SPRY domain containing 1)
Signalling relations curated in SPIKE. Organism: Homo sapiens.

Interacts with: PPP1R16A (IP) [PMID 16169070]; OPTN (Y2H) [PMID 16169070]; NAP1L1 (IP) [PMID 16169070]